Compound: Ophiobolin A
KEGG compound C09145

[Properties]
- Formula: C25H36O4
- Exact mass: 400.2614
- Mol weight: 400.55

[Classification]
- Lipids > PR  Prenol lipids > PR01 Isoprenoids > PR0105 C25 isoprenoids (sesterterpenes) > PR010505 Cheilanthane and ophiobolane sesterterpenoids

[Cross-references]
- CAS: 4611-05-6
- PubChem: 11337
- ChEBI: 7777
- LIPIDMAPS: LMPR0105050001
- KNApSAcK: C00003460
- J-GLOBAL: J14.566A
